EME1: pathway-derived functional interactions
Reactome functional interaction network. Organism: Homo sapiens.

- EME1 acts on [catalysis] ATM, BARD1, BLM, BRCA1, BRCA2, BRIP1, DNA2, EXO1, KAT5, MRE11, NBN, PALB2, RAD50, RAD51, RAD51AP1, RAD51B, RAD51C, RAD51D, RBBP8, RMI1, RMI2, SEM1, TOP3A, WRN, XRCC2, XRCC3.
- EME1 is functionally linked, without direction, to [same complex, shared input] CENPS, CENPX, DCLRE1A, ERCC1, ERCC4, FAAP100, FAAP20, FAAP24, FAN1, FANCA, FANCB, FANCC, FANCD2, FANCE, FANCF, FANCG, FANCI, FANCL, FANCM, MUS81, RPS27A, SLX1A, SLX4, UBA52, UBB, UBC.
- EME1 is inhibited by (-) [inhibition] USP1, WDR48.